Reaction: NADH (MNXM10) + H(+) (MNXM1) + hexadecanal (MNXM528) = hexadecan-1-ol (MNXM1370881) + NAD(+) (MNXM8)
Mass and charge balanced.
Compounds:
- NADH (MNXM10; chebi:57945), C21H27N7O14P2, charge -2, SMILES NC(=O)C1=CN([C@@H]2O[C@H](COP(=O)([O-])OP(=O)([O-])OC[C@H]3O[C@@H](N4C=NC5=C4N=CN=C5N)[C@H](O)[C@@H]3O)[C@@H](O)[C@H]2O)C=CC1
- H(+) (MNXM1; mnx:PROTON), H, charge 1, SMILES [H+]
- hexadecanal (MNXM528; chebi:17600), C16H32O, charge 0, SMILES CCCCCCCCCCCCCCCC=O
- hexadecan-1-ol (MNXM1370881; chebi:16125), C16H34O, charge 0, SMILES CCCCCCCCCCCCCCCCO
- NAD(+) (MNXM8; chebi:57540), C21H26N7O14P2, charge -1, SMILES NC(=O)C1=CC=C[N+]([C@@H]2O[C@H](COP(=O)([O-])OP(=O)([O-])OC[C@H]3O[C@@H](N4C=NC5=C4N=CN=C5N)[C@H](O)[C@@H]3O)[C@@H](O)[C@H]2O)=C1

The same reaction in each source database:
- KEGG: 1-Hexadecanol + NAD+ <=> Hexadecanal + NADH + H+
- MetaCyc: NAD+ + 1-hexadecanol = H+ + NADH + hexadecanal
- Rhea: hexadecan-1-ol + NAD(+) = hexadecanal + NADH + H(+)
- ModelSEED: NAD + Hexadecanol = NADH + H+ + Hexadecanal

Names: hexadecanol:NAD+ oxidoreductase; Hexadecanol:NAD+ oxidoreductase; R02462; hexadecanol dehydrogenase; long chain aldehyde reductase (c16:0); rxn715_g; long-chain-alcohol dehydrogenase
EC numbers: 1.1.1.164 (hexadecanol dehydrogenase); 1.1.1.192 (long-chain-alcohol dehydrogenase)
Source identifiers: KEGG R02462, MetaCyc HEXADECANOL-DEHYDROGENASE-RXN, Rhea 22056, ModelSEED rxn01781, ModelSEED rxn33151
MetaNetX MNXR107524
